ZNF692 (Homo sapiens): relations recorded in PhosphoSitePlus

ZNF692 has its phosphorylation controlled by PRKAA1 [PMID 17097062].